One subsystem of Gautam2020-Metabolic network of Thermotoga sp. Strain RQ7 (BioModels BIOMD0000001092), a genome-scale metabolic model of Thermotoga sp. RQ7: 2 reactions and 3 genes.
The model assigns no subsystems; reactions are grouped by the KEGG pathway of their KEGG reaction, so a group may be only a fragment of its pathway.

1. Alanine racemase, EC 5.1.1.1
   L-Alanine <=> D-Alanine  (cytosol)
   Genes: TRQ7_RS05640 or TRQ7_RS05980
   Rhea 20252, 20251; KEGG R00401; MetaNetX MNXR95693

2. D-alanine-D-alanine ligase (reversible), EC 6.3.2.4
   2 D-Alanine + ATP <=> ADP + D-Alanyl-D-alanine + H + Phosphate  (cytosol)
   Genes: TRQ7_RS03540
   Rhea 11226, 11224; KEGG R01150; MetaNetX MNXR95678

Genes: TRQ7_RS03540, TRQ7_RS05640, TRQ7_RS05980

Subsystem: D-Alanine metabolism